Tfdp1: innate immunity interactions
Curated in InnateDB. Organism: Mus musculus.

Tfdp1 physically interacts with Socs3 (physical interaction). coimmunoprecipitation, lung, PMID 18687693